EC 2.4.99.3: alpha-N-acetylgalactosaminide alpha-2,6-sialyltransferase (BRENDA)
Reaction: CMP-N-acetylneuraminate + glycano-(1->3)-(N-acetyl-alpha-D-galactosaminyl)-glycoprotein = CMP + glycano-[(2->6)-alpha-N-acetylneuraminyl]-(N-acetyl-D-galactosaminyl)-glycoprotein
Class: Transferases > Glycosyltransferases > Transferring other glycosyl groups
Synonyms: alpha-2,6-ST, alpha-N-acetylgalactosaminylprotein alpha2-->6 sialyltransferase, alpha2,6-sialyltransferase, alpha2,6-sialyltransferase II, CMP-N-acetylneuraminate:alpha-N-acetylgalactosaminide alpha2-->6 sialyltransferase, CMP-Neu5Ac: RGalNAcalpha1-O-Ser/Thralpha2,6-sialyltransferase, CMP-Neu5Ac:GalNAc alpha2,6-sialyltransferase, CMP-NeuAc:galactoside (alpha2-6)-sialyltransferase, CMP-sialic acid:alpha-N-acetylgalactosaminide(R-->Galbeta1-->3GalNAcalpha1-->O-Ser/Thr) alpha2-->6 sialyltransferase, CMPNeu5Ac:GalNAalpha2,6-sialyltransferase, mucin sialyltransferase, sialyltransferase, sialyltransferase 7A , sialyltransferase, cytidine monophosphoacetylneuraminate-alpha-acetylgalactosaminide alpha2-->6-, ST6, ST6Gal-I, ST6GalNAc I, ST6GalNAc-I, ST6GalNAc-II, ST6GalNAcI, STM